Organism: Homo sapiens
Source: miRTarBase
Content: experimentally tested microRNA to target interactions; genes are those of the organism named

Weak evidence from HITS-CLIP, PMID 19536157 (7):
- CPT1A (carnitine palmitoyltransferase 1A)
- NT5C (5', 3'-nucleotidase, cytosolic)
- POLL (DNA polymerase lambda)
- PXDC1 (PX domain containing 1)
- SCRT1 (scratch family transcriptional repressor 1)
- SDK2 (sidekick cell adhesion molecule 2)
- TMPRSS6 (transmembrane serine protease 6)

Weak evidence from HITS-CLIP, PMID 23313552 (1):
ZNF529

Weak evidence from HITS-CLIP, PMID 23824327 (11):
- ZNF581 (zinc finger protein 581)
- DARS2 (aspartyl-tRNA synthetase 2, mitochondrial)
- TMEM50A (transmembrane protein 50A)
- UBE2D4 (ubiquitin conjugating enzyme E2 D4)
- KLHL12 (kelch like family member 12)
- DNAL1 (dynein axonemal light chain 1)
- SIN3A (SIN3 transcription regulator family member A)
- SYNGAP1 (synaptic Ras GTPase activating protein 1)
- RABGEF1 (RAB guanine nucleotide exchange factor 1)
- ZNF878 (zinc finger protein 878)
- ARHGAP18 (Rho GTPase activating protein 18)

Weak evidence from HITS-CLIP, PMID 24906430 (1):
- SATB1 (SATB homeobox 1)

Weak evidence from HITS-CLIP, PMID 27418678 (2):
AMPD3, ANO8

Weak evidence from HITS-CLIP, PMID 28735896 (1):
AMFR

Weak evidence from PAR-CLIP, HITS-CLIP, PMID 21572407 (1):
NLRP9

Weak evidence from PAR-CLIP, PMID 20371350 (5):
- DNAJC24 (DnaJ heat shock protein family (Hsp40) member C24)
- ID4 (inhibitor of DNA binding 4)
- POLDIP2 (DNA polymerase delta interacting protein 2)
- RNF4 (ring finger protein 4)
- SMAD5 (SMAD family member 5)

Weak evidence from PAR-CLIP, PMID 21572407 (3):
- ARSJ (arylsulfatase family member J)
- RIMOC1 (RAB7A interacting MON1-CCZ1 complex subunit 1)
- VMA21 (vacuolar ATPase assembly factor VMA21)

Weak evidence from PAR-CLIP, PMID 22012620 (2):
FADS6, MCFD2

Weak evidence from PAR-CLIP, PMID 23446348 (5):
WSB1, ZNF703, ORAI2, RTL8A, FXYD5

Weak evidence from PAR-CLIP, PMID 23592263 (10):
FLVCR1, KCNK3, NEK7, PLIN3, POTEG, POTEM, SESN2, SHMT2, SLC9A1, WDR81

Weak evidence from PAR-CLIP, PMID 26701625 (13):
ADM2, ARHGDIA, CAPNS1, CDKN1A, FSCN1, HNRNPU, INAFM1, LMNB2, MLF2, NUMBL, PTPRJ, SIAH2, TRMT5

Weak evidence from PAR-CLIP, PMID 27292025 (4):
SKI SLC12A7 REEP4 RAB5C

microRNA: hsa-miR-4322
